Pathway figure: IGF-I instructs multipotent adult neural progenitor cells to become oligodendrocytes
Paper: IGF-I instructs multipotent adult neural progenitor cells to become oligodendrocytes. Jenny Hsieh, et al. J Cell Biol. 2004 Jan 5;164(1):111-122. PMC2171962, F8
Automatic matches of the figure's words to Homo sapiens gene names (unchecked): SMAD6, SMAD7, BMP1, BMP2, BMP3, BMP4, BMP5, BMP6, BMP7, BMP8A, BMP8B, BMP10, BMP15, GDF1, GDF2, GDF3, GDF5, GDF6, GDF7

Caption: Proposed model for the role of IGFs in multipotent neural progenitor cell fate specification: oligodendroglial and neuronal fate commitment at the expense of astroglial fates? (A) BMP signaling has been shown to stimulate astroglial differentiation and inhibit neuronal and oligodendroglial differentiation. (B) Activation of the IGF-I receptor on multipotent neural progenitor cells by IGFs leads to the up-regulation of Noggin, Smad6, and Smad7. Because Noggin, Smad6, and Smad7 inhibit BMP signaling, the net effects of IGF signaling are a block in astrocyte differentiation and an induction of neuronal and oligodendroglial differentiation. Alternatively, IGF-instructive effects on oligodendrocyte differentiation could occur in a Noggin/Smad6, Smad7-independent pathway.
